Possible Homo sapiens genes, matched automatically to the figure's text: CDC42

Caption: FG and HOG MAPK signaling pathways. Components that are shared between the FG and HOG pathways are depicted in solid green. Components of the FG pathway are outlined in yellow, and components of the HOG pathway are outlined in blue. For simplicity, some interactions for which there exist evidence are not depicted such as those between Sho1 and Ste50 and Sho1 and Ste11. Also, the interaction between Ste50 and Cdc42 is not depicted in the HOG pathway, and only one of several possible transcription factors is depicted in the HOG pathway.
Paper: Hog1 Mitogen-Activated Protein Kinase (MAPK) Interrupts Signal Transduction between the Kss1 MAPK and the Tec1 Transcription Factor To Maintain Pathway Specificity . Teresa R. Shock, et al. Eukaryot Cell. 2009 Apr;8(4):606-616. PMC2669196, F1
Pathway figure: FG and HOG MAPK signaling pathways
